MNXR110580: 4-carboxymethylenebut-2-en-4-olide lactonohydrolase

Reaction: (2E)-2,5-Dichloro-4-oxo-2-hexenedioic acid (MNXM734546) = 2,5-Dichloro-carboxymethylenebut-2-en-4-olide (MNXM738002) + H2O (WATER)
Mass and charge balanced.
EC numbers: 3.1.1.45 (carboxymethylenebutenolidase)

The same reaction in each source database:
- KEGG R06835 (4-carboxymethylenebut-2-en-4-olide lactonohydrolase): 2,5-Dichloro-carboxymethylenebut-2-en-4-olide + H2O <=> 2,5-Dichloro-4-oxohex-2-enedioate
- MetaCyc RXN-9890: 2,5-dichloro-trans-dienelactone + H2O => 2,5-dichloromaleylacetate + H+
- ModelSEED rxn04650 (4-carboxymethylenebut-2-en-4-olide lactonohydrolase; R06835): H2O + 2,5-Dichloro-carboxymethylenebut-2-en-4-olide = H+ + 2,5-Dichloro-4-oxohex-2-enedioate
